A KEGG ortholog group

Functional classification
  KEGG Orthology (KO) > Brite Hierarchies > Protein families: genetic information processing > Spliceosome
  KEGG Orthology (KO) > Brite Hierarchies > Protein families: genetic information processing > Ribosome biogenesis
  Enzymes > 5. Isomerases > 5.6  Isomerases altering macromolecular conformation > 5.6.2  Enzymes altering nucleic acid conformation > 5.6.2.7  DEAD-box RNA helicase
  Spliceosome > Other splicing related proteins > Spliceosome associated proteins (SAPs) > RNA helicase-like proteins
  Ribosome biogenesis > Eukaryotic type > 90S particles > Helicases
  Ribosome biogenesis > Eukaryotic type > Pre-60S particles > Helicases

The ortholog described above: ATP-dependent RNA helicase DDX18/HAS1
KEGG ortholog K13179
Symbol: DDX18, HAS1
EC: 5.6.2.7

Genes in model organisms
  Homo sapiens (human): DDX18
  Mus musculus (house mouse): Ddx18
  Drosophila melanogaster (fruit fly): pit
  Caenorhabditis elegans (nematode): B0511.6
  Saccharomyces cerevisiae (budding yeast): HAS1
  Arabidopsis thaliana (thale cress): AT3G06980, AT3G18600, AT5G65900
  Rattus norvegicus (rat): Ddx18l1, Ddx18
  Danio rerio (zebrafish): ddx18
  Schizosaccharomyces pombe (fission yeast): has1
  Oryza sativa japonica (Japanese rice): OJ1384D03.13, OsJ_12997, OsJ_21574

Cross-references
  COG: COG0513
  GO: 0003724

References
  Bernstein KA et al. Comprehensive mutational analysis of yeast DEXD/H box RNA helicases involved in large ribosomal subunit biogenesis. Mol Cell Biol 26:1195-208 (2006) doi:10.1128/MCB.26.4.1195-1208.2006
  Rocak S et al. Characterization of the ATPase and unwinding activities of the yeast DEAD-box protein Has1p and the analysis of the roles of the conserved motifs. Nucleic Acids Res 33:999-1009 (2005) doi:10.1093/nar/gki244
